Rev-mediated nuclear export of HIV RNA

Organism: Homo sapiens
Source: Reactome R-HSA-165054

The HIV-1 genome contains 9 genes encoded by a single transcript. In order for the virus to replicate, unspliced, singly-spliced and fully spliced viral mRNA must be exported from the nucleus. The HIV-1 mRNA splice sites are inefficient resulting it the accumulation of a pool of incompletely spliced RNAs (Staffa and Cochrane, 1994). In the early stages of the viral life cycle, or in the absence of the viral Rev protein, completely spliced viral mRNA which encode the regulatory proteins Tat, Nef and Rev are exported from the nucleus while the incompletely spliced structural protein encoding transcripts are held within the nucleus by cellular proteins that normally function in preventing the nuclear export of cellular pre-mRNA. Export of both unspliced and partially spliced mRNA is mediated by the viral protein Rev which is recruited, along with cellular cofactors, to the Rev Response Element (RRE) within the HIV-1 mRNA sequence (Malim et al., 1990; Fischer et al., 1994). The cellular hRIP protein is essential for correct Rev-mediated export of viral RNAs to the cytoplasm (Sanchez-Velar et al., 2004; Yu et al., 2005).
References, PMID: 2784194, 2406030, 8076606, 7512159, 8805303, 12932730, 14701878, 15749819, 9791012

Part of: Late Phase of HIV Life Cycle; Interactions of Rev with host cellular proteins

Steps in order:

Step 1: Rev molecules assemble onto the RRE RNA sequence through their ARM sequence
HIV-1 mRNA (EMBL:AF033819) + REV (P04618) protein → Rev-bound HIV-1 mRNA
Compartment: nucleoplasm
Nuclear export of the unspliced and partially spliced HIV-1 transcripts requires the association of the HIV-1 Rev protein with a cis-acting RNA sequence known as the Rev Response Element (RRE) located within the env gene. The RRE forms a stem loop structure that associates with an arginine-rich RNA binding motif (ARM) within Rev.
Where:
  Rev-bound HIV-1 mRNA = complex of HIV-1 mRNA (EMBL:AF033819), REV (P04618) protein
References, PMID: 2556643, 2406030
Follows, from another pathway: Disassembly of the Rev-importin beta-B23:Ran-GTP complex (in Nuclear import of Rev protein)
Leads to: step 2

Step 2: Multimerization of Rev
Rev-bound HIV-1 mRNA + Rev-multimer → Rev multimer-bound HIV-1 mRNA
Compartment: nucleoplasm
In order for Rev to function, multiple molecules must bind sequentiallly to the RRE (Malim and Cullen 1991).
Where:
  Rev multimer-bound HIV-1 mRNA = complex of Rev-bound HIV-1 mRNA, Rev-multimer
References, PMID: 2015625
Leads to: step 3, step 5

Step 3: Rev multimer-bound HIV mRNA associates with Crm1
Rev multimer-bound HIV-1 mRNA + XPO1 → Rev multimer-bound HIV-1 mRNA:CRM1 complex
Compartment: nucleoplasm
CRM1 associates directly with Rev through the Rev nuclear export signal (NES) domain and acts as the nuclear export receptor for the Rev-RRE ribonucleoprotein complex.
Where:
  Rev multimer-bound HIV-1 mRNA:CRM1 complex = complex of Rev multimer-bound HIV-1 mRNA, XPO1
References, PMID: 9837918

Step 4: Conversion of Ran-GDP to Ran-GTP
GTP + Ran-GDP → GDP + Ran-GTP
Compartment: nucleoplasm
Enzyme or catalyst: Rcc1, guanyl-nucleotide exchange factor activity
Free, nuclear RanGTP is required for export processes out of the nucleus. RCC1 catalyses the conversion of Ran-GDP to Ran-GTP in the nucleus.
Where:
  Ran-GDP = complex of RAN, GDP
  Ran-GTP = complex of RAN, GTP
References, PMID: 1944575, 7878053
Leads to: step 5
Leads on, in another pathway, to: Association of Ran-GTP with importin-beta (in Nuclear import of Rev protein)

Step 5: Rev multimer-bound HIV mRNA:CRM1 complex associates with Ran:GTP
Rev multimer-bound HIV-1 mRNA:CRM1 complex + Ran-GTP → Rev multimer-bound HIV-1 mRNA:Crm1:Ran:GTP
Compartment: nucleoplasm
RanGTP binds to a preformed Rev-CRM1 complex.
Where:
  Rev multimer-bound HIV-1 mRNA:Crm1:Ran:GTP = complex of Rev multimer-bound HIV-1 mRNA:CRM1 complex, Ran-GTP
References, PMID: 9837918
Leads to: step 6

Step 6: Rev multimer-bound HIV mRNA:Crm1:Ran:GTP complex associates with the NPC
Nuclear Pore Complex (NPC) [nuclear envelope] + Rev multimer-bound HIV-1 mRNA:Crm1:Ran:GTP [nucleoplasm] → Rev multimer-bound HIV-1 mRNA:Crm1:Ran:GTP:NPC [nuclear envelope]
The Rev multimer-bound HIV-1 mRNA:Crm1:Ran:GTP complex associates with the NPC (Askjaer et al. 1998; Daugherty et al. 2010).
Where:
  Nuclear Pore Complex (NPC) = complex of 16 NUP210, 32 Nup107-160 complex, 32 Nup62 Complex, 32 Nup93 complex, 16 Tpr, 16 POM121, 32 Nup50, 8 Nup153, 8 AAAS(1-546), 8 Nup214, 48 RAE1, 8 NUP98, 16 Nup188, 8 RANBP2, 16 NUPL2 (NUP42), 32 NDC1, 32 Nup88, 16 SEH1L-2
  Nup107-160 complex = complex of Nup107, SEC13, NUP98-5, Nup37, Nup133, SEH1L-1, Nup85, Nup160, Nup43
  Nup62 Complex = complex of Nup62, Nup54, NUP58
  NUP58 = any of NUP58-1, NUP58-2
  Nup93 complex = complex of Nup93, NUP35, Nup205, Nup155
  POM121 = any of POM121, POM121C
  NUP98 = any of NUP98-4, NUP98-3
  Rev multimer-bound HIV-1 mRNA:Crm1:Ran:GTP:NPC = complex of Nuclear Pore Complex (NPC), Rev multimer-bound HIV-1 mRNA:Crm1:Ran:GTP
References, PMID: 20953181, 9837918
Leads to: step 7

Step 7: Translocation of nuclear RNA transport complex to cytoplasm
Rev multimer-bound HIV-1 mRNA:Crm1:Ran:GTP:NPC [nuclear envelope] → Rev multimer-bound HIV-1 mRNA:Crm1:Ran:GTP [cytosol] + Nuclear Pore Complex (NPC) [nuclear envelope]
Crm1 is a nucleocytoplasmic transport factor that is believed to interact with nucleoporins facilitating docking of the RRE-Rev-CRM1-RanGTP complex to the nuclear pore and the translocation of the complex across the nuclear pore complex (see Cullen 1998) Crm1 has been found in complex with two such nucleoporins, CAN/Nup214 and Nup88 which have been shown to be components of the human nuclear pore complex (Fornerod et al., 1997).
References, PMID: 9323133, 11836381, 7958838, 9049309, 9791012
Leads to: step 8, step 10

Step 8: Association of RanBP1 with Ran-GTP:CRM1:Rev:mRNA complex
Rev multimer-bound HIV-1 mRNA:Crm1:Ran:GTP [cytosol] + RanBP1 [nuclear envelope] → RanBP1:Ran-GTP:CRM1:Rev-bound mRNA complex [cytosol]
Upon translocation to the cytoplasm, RanBP1 associates with Ran-GTP in the Rev-CRM1-Ran-GTP complex.
Where:
  RanBP1:Ran-GTP:CRM1:Rev-bound mRNA complex = complex of Rev multimer-bound HIV-1 mRNA:Crm1:Ran:GTP, RanBP1
References, PMID: 8805303
Leads to: step 9

Step 9: Release of the HIV mRNA and Crm1 from Rev in the cytoplasm
RanBP1:Ran-GTP:CRM1:Rev-bound mRNA complex [cytosol] → XPO1 [cytosol] + REV (P04618) protein [cytosol] + RAN:GTP [cytosol] + RanBP1 [nuclear envelope] + HIV-1 unspliced RNA (EMBL:AF033819) [cytosol] + Rev-multimer [cytosol]
The association of RanBp1 with RanGTP:CRM1:Rev promotes disassembly of the complex and release of the Rev:RNA cargo (Mahboobi et al. 2015).
Where:
  RAN:GTP = complex of GTP, RAN
References, PMID: 25723178
Leads to: step 10
Leads on, in another pathway, to: Association of multimerized Rev with beta-importin (in Nuclear import of Rev protein)

Step 10: Hydrolysis of Ran:GTP to Ran:GDP
RAN:GTP → Pi + Ran GTPase:GDP
Compartment: cytosol
Enzyme or catalyst: Rev multimer-bound HIV-1 mRNA:Crm1:Ran:GTP, GTPase activity (active unit: RAN) (EC 3.6.5.-)
Positive regulators: RanBP1 [nuclear envelope] | RANGAP1 [nuclear envelope]
Ran-GAP, a Ran-specific GTPase-activating protein converts Ran-GTP to Ran-GDP, producing a Ran-GTP gradient across the nuclear membrane.
Where:
  Ran GTPase:GDP = complex of RAN, GDP
References, PMID: 7878053

Participating genes (35): AAAS, NDC1, NUP107, NUP133, NUP153, NUP155, NUP160, NUP188, NUP205, NUP210, NUP214, NUP35, NUP37, NUP42, NUP43, NUP50, NUP54, NUP58, NUP62, NUP85, NUP88, NUP93, NUP98, POM121, POM121C, RAE1, RAN, RANBP1, RANBP2, RANGAP1, RCC1, SEC13, SEH1L, TPR, XPO1
Human immunodeficiency virus 1 genes: EMBL:AF033819
HIV-1 M:B_HXB2R genes: rev